Organism: Homo sapiens
Source: UniProt family, family

Members (4):
1. CRNN, FLG, RPTN, TCHH

Category: S100-fused protein